RHEA:54216: 2-(prostaglandin G2)-sn-glycero-3-phosphocholine + AH2 = 2-(prostaglandin H2)-sn-glycero-3-phosphocholine + A + H2O

Left side:
- 2-(prostaglandin G2)-sn-glycero-3-phosphocholine [2-[(9S,11R)-epidioxy-(15S)-hydroperoxy-(5Z,13E)-prostadienoyl]-sn-glycero-3- phosphocholine]: CHEBI:138100; formula C28H50NO11P, charge 0; SMILES CCCCC[C@@H](/C=C/[C@@H]1[C@@H](C/C=C\CCCC(=O)O[C@H](CO)COP(=O)([O-])OCC[N+](C)(C)C)[C@@H]2C[C@H]1OO2)OO
- AH2 [hydrogen donor]: CHEBI:17499; formula H2R, charge 0; SMILES [H]*[H]
Right side:
- 2-(prostaglandin H2)-sn-glycero-3-phosphocholine [2-[(9S,11R)-epidioxy-(15S)-hydroxy-(5Z,13E)-prostadienoyl]-sn-glycero-3- phosphocholine]: CHEBI:138101; formula C28H50NO10P, charge 0; SMILES CCCCC[C@H](O)/C=C/[C@@H]1[C@@H](C/C=C\CCCC(=O)O[C@H](CO)COP(=O)([O-])OCC[N+](C)(C)C)[C@@H]2C[C@H]1OO2
- A [hydrogen acceptor]: CHEBI:13193; formula R, charge 0; SMILES *
- H2O [water]: CHEBI:15377; formula H2O, charge 0; SMILES O
Reaction SMILES (left to right): CCCCC[C@@H](/C=C/[C@@H]1[C@@H](C/C=C\CCCC(=O)O[C@H](CO)COP(=O)([O-])OCC[N+](C)(C)C)[C@@H]2C[C@H]1OO2)OO.[H]*[H]>>CCCCC[C@H](O)/C=C/[C@@H]1[C@@H](C/C=C\CCCC(=O)O[C@H](CO)COP(=O)([O-])OCC[N+](C)(C)C)[C@@H]2C[C@H]1OO2.*.[H]O[H]
Status: approved, chemically balanced.

Enzymes curated in Swiss-Prot (9 proteins, 9 organisms):
- Homo sapiens (Human): PTGS2, Prostaglandin G/H synthase 2 (P35354; physiological direction left-to-right; experimental; PMID:27642067)
- Bos taurus (Bovine): PTGS2, Prostaglandin G/H synthase 2 (O62698; physiological direction left-to-right; by similarity)
- Cavia porcellus (Guinea pig): PTGS2, Prostaglandin G/H synthase 2 (P70682; physiological direction left-to-right; by similarity)
- Equus caballus (Horse): PTGS2, Prostaglandin G/H synthase 2 (O19183; physiological direction left-to-right; by similarity)
- Mus musculus (Mouse): Ptgs2, Prostaglandin G/H synthase 2 (Q05769; physiological direction left-to-right; by similarity)
- Neogale vison (American mink) (Mustela vison): PTGS2, Prostaglandin G/H synthase 2 (O62725; physiological direction left-to-right; by similarity)
- Oryctolagus cuniculus (Rabbit): PTGS2, Prostaglandin G/H synthase 2 (O02768; physiological direction left-to-right; by similarity)
- Ovis aries (Sheep): PTGS2, Prostaglandin G/H synthase 2 (P79208; physiological direction left-to-right; by similarity)
- Rattus norvegicus (Rat): Ptgs2, Prostaglandin G/H synthase 2 (P35355; physiological direction left-to-right; by similarity)

Literature: PMID:27642067
